Left side:
- cholate (outside): CHEBI:29747; formula C24H39O5, charge -1; SMILES C[C@H](CCC(=O)[O-])[C@H]1CC[C@H]2[C@@H]3[C@H](O)C[C@@H]4C[C@H](O)CC[C@]4(C)[C@H]3C[C@H](O)[C@]12C
- n x H(+) [hydron] (outside): CHEBI:15378; formula H, charge 1; SMILES [H+]
Right side:
- cholate (inside): CHEBI:29747; formula C24H39O5, charge -1; SMILES C[C@H](CCC(=O)[O-])[C@H]1CC[C@H]2[C@@H]3[C@H](O)C[C@@H]4C[C@H](O)CC[C@]4(C)[C@H]3C[C@H](O)[C@]12C
- n x H(+) [hydron] (inside): CHEBI:15378; formula H, charge 1; SMILES [H+]
Reaction SMILES (left to right): [H][C@@]12C[C@H](O)CC[C@]1(C)[C@@]1([H])C[C@H](O)[C@@]3(C)[C@@]([H])(CC[C@]3([H])[C@H](C)CCC(=O)[O-])[C@]1([H])[C@H](O)C2.[H+].[H+].[H+].[H+].[H+]>>[H][C@@]12C[C@H](O)CC[C@]1(C)[C@@]1([H])C[C@H](O)[C@@]3(C)[C@@]([H])(CC[C@]3([H])[C@H](C)CCC(=O)[O-])[C@]1([H])[C@H](O)C2.[H+].[H+].[H+].[H+].[H+]
Status: approved, transport across a membrane, chemically balanced.

Enzymes curated in Swiss-Prot (6 proteins, 6 organisms):
- Homo sapiens (Human): SLC46A3, Lysosomal proton-coupled steroid conjugate and bile acid symporter SLC46A3 (Q7Z3Q1; experimental; PMID:36741448)
- Bos taurus (Bovine): SLC46A3, Lysosomal proton-coupled steroid conjugate and bile acid symporter SLC46A3 (A5D7V7; by similarity)
- Gallus gallus (Chicken): SLC46A3, Lysosomal proton-coupled steroid conjugate and bile acid symporter SLC46A3 (Q5F4B8; by similarity)
- Mus musculus (Mouse): Slc46a3, Lysosomal proton-coupled steroid conjugate and bile acid symporter SLC46A3 (Q9DC26; by similarity)
- Pongo abelii (Sumatran orangutan) (Pongo pygmaeus abelii): SLC46A3, Lysosomal proton-coupled steroid conjugate and bile acid symporter SLC46A3 (Q5RBM3; by similarity)
- Rattus norvegicus (Rat): Slc46a3, Lysosomal proton-coupled steroid conjugate and bile acid symporter SLC46A3 (Q5BK75; by similarity)

Literature: PMID:36741448

These participants make up RHEA:75499: cholate(out) + n H(+)(out) = cholate(in) + n H(+)(in)
